Esa4 (MGI:MGI:95428)
GO-CAM causal activity model. Organism: Mus musculus.

Annotated activities:
- Esa4 has acetylesterase activity; occurs in brain [PMID 6838491]
- Esa4 has acetylesterase activity; occurs in tongue [PMID 6838491]
- Esa4 has acetylesterase activity; occurs in testis [PMID 6838491]
- Esa4 has acetylesterase activity; occurs in white fat [PMID 6838491]
- Esa4 has acetylesterase activity; occurs in spleen [PMID 6838491]
- Esa4 has acetylesterase activity; occurs in brown fat [PMID 6838491]
- Esa4 has acetylesterase activity; occurs in metanephros [PMID 6838491]
- Esa4 has acetylesterase activity; occurs in stomach [PMID 6838491]
- Esa4 has acetylesterase activity; occurs in ovary [PMID 6838491]
- Esa4 has acetylesterase activity; occurs in large intestine [PMID 6838491]
- Esa4 has acetylesterase activity; occurs in small intestine [PMID 6838491]
- Esa4 has acetylesterase activity; occurs in lung [PMID 6838491]
- Esa4 has acetylesterase activity; occurs in submandibular gland [PMID 6838491]
- Esa4 has acetylesterase activity; occurs in adrenal gland [PMID 6838491]
- Esa4 has acetylesterase activity; occurs in liver [PMID 6838491]
- Esa4 has acetylesterase activity; occurs in heart [PMID 6838491]
- Esa4 has acetylesterase activity; occurs in skeletal muscle tissue [PMID 6838491]